6-methyladenine
Mus musculus, Comparative Toxicogenomics Database, MeSH C000730567

Interactions in context:
- [[Cadmium Chloride results in increased abundance of Cadmium] which results in increased methylation of FIS1 mRNA] which results in increased abundance of 6-methyladenine (PMID 36336035)

Effects on cell and tissue processes:
- [[[Cadmium Chloride results in increased abundance of Cadmium] which affects mRNA methylation] which results in increased methylation of FIS1 mRNA] which results in increased abundance of 6-methyladenine, in Neurons, Cell Line, Tumor (PMID 36336035)
- [[Cadmium Chloride results in increased abundance of Cadmium] which results in decreased mRNA methylation] which results in increased abundance of 6-methyladenine, in Liver (PMID 37236586)
- Acetylcysteine affects the reaction [[Paraquat affects RNA methylation] which affects the abundance of 6-methyladenine], in Neurons, Cell Line, Tumor (PMID 34425375)
- [bisphenol A results in decreased RNA methylation] which results in decreased abundance of 6-methyladenine, in Spermatozoa (PMID 36469784)
- [bisphenol A results in increased RNA methylation] which results in increased abundance of 6-methyladenine, in Testis (PMID 36451259)
- [chromium hexavalent ion affects RNA methylation] which results in decreased abundance of 6-methyladenine, in Adult Germline Stem Cells, Cell Line (PMID 36739042)
- [[chromium hexavalent ion affects RNA methylation] which results in decreased abundance of 6-methyladenine] which results in decreased methylation of BNIP3 mRNA, in Adult Germline Stem Cells, Cell Line (PMID 36739042)
- [[chromium hexavalent ion affects RNA methylation] which results in decreased abundance of 6-methyladenine] which results in decreased methylation of HIF1A mRNA, in Adult Germline Stem Cells, Cell Line (PMID 36739042)
- FTO intron mutant form inhibits the reaction [[bisphenol A results in decreased RNA methylation] which results in decreased abundance of 6-methyladenine], in Spermatozoa (PMID 36469784)
- [Paraquat affects RNA methylation] which affects the abundance of 6-methyladenine, in Neurons, Cell Line, Tumor (PMID 34425375)
